Olfm1 (MGI:MGI:1860437)
Organism: Mus musculus
Type: Gene Ontology causal activity model

Annotated activities:
- Olfm1 has amyloid-beta binding [PMID 22992957]
- Olfm1 has identical protein binding; input Olfm1 [PMID 15927402]
- Olfm1 acts causally upstream of or within negative regulation of amyloid-beta formation [PMID 22992957]
- Olfm1 acts causally upstream of or within regulation of amyloid-beta formation [PMID 22992957]
- Olfm1 has protein binding; input Olfm1 [PMID 15927402]
Other statements:
- Olfm1 (located in extracellular region) [PMID 15927402]
- Olfm1 (located in synaptic membrane) [PMID 25218043]
- Olfm1 (part of AMPA glutamate receptor complex) [PMID 22632720]